TXNIP (thioredoxin interacting protein)
Signalling relations curated in SPIKE. Organism: Homo sapiens.

Interacts with: VAC14 (Y2H) [PMID 10814541]; ZBTB16 [PMID 12821938]; SMURF2 (Y2H) [PMID 15231748]